MRP2 (SGD:S000006370)
GO-CAM causal activity model. Organism: Saccharomyces cerevisiae S288C.

Annotated activities:
- MRP2 acts in mitochondrial translation [curator inference: PMID 11278769]
- MRP2 has structural constituent of ribosome [direct assay: PMID 11278769]
Other statements:
- MRP2 (located in mitochondrion) [high throughput direct assay: PMID 24769239]
- MRP2 (part of mitochondrial small ribosomal subunit) [direct assay: PMID 11278769]